Muti-omics based central metabolisms model of X. coldseepsis zrk13
Characterization of the first cultured free-living representative of Candidatus Izemoplasma uncovers its unique biology. Rikuan Zheng, et al. ISME J. 2021 Sep;15(9):2676-2691. PMC8397711, F6

In this model, central metabolisms including DNA degradation, EMP glycolysis, oxidative pentose phosphate pathway, hydrogen production, electron transport system, sulfur metabolism and one carbon metabolism are shown. All the above items are closely related to the energy production in X. coldseepsis zrk13. In detail, strain zrk13 contains a complete set of genes related to DNA-degradation, which could catabolically exploit various sub-components of DNA, especially purine-based molecules. And further degradation into nucleotides and nucleosides by nucleases were required to facilitate the introduction of DNA sub-components into cells. Once imported into the cytoplasm, purine- and pyrimidine-deoxyribonucleosides were further broken down into different bases, whereby the respective bases may enter catabolic pathways. The metabolites of nucleosides catabolism were finally transformed into phosphoribosyl pyrophosphate (PRPP) and Ribose-1P, thus entering the oxidative pentose phosphate pathway, which is closely related to EMP glycolysis pathway. Sulfide generated by sulfur reduction from thiosulfate works together with the L-serine to form acetate and L-cysteine, which eventually enter the pyruvate synthesis pathway. Furthermore, the formate produced in one carbon metabolism was converted into CO2/CO by formate dehydrogenase. Iron hydrogenases catalyze the reduction of protons to hydrogen for the energy production. A membrane-bound, Na+-transporting NADH: Ferredoxin oxidoreductase (RNF complex), the H+-transporting NADH: Quinone oxidoreductase (complex I) and F-type ATP synthase required for energy metabolism are present in strain zrk13 genome. Both complex I and the cytochrome bd oxidase interact with the quinone pool, which are associated with energy production.
